ergosterol biosynthesis I

Organisms with evidence: Saccharomyces cerevisiae, Chlamydomonas reinhardtii, Arabidopsis thaliana
Source: MetaCyc

Identifier: PWY-6075
Synonyms: ergosterol biosynthesis I (fungi)
Pathway class: Ergosterol Biosynthesis
Part of: superpathway of ergosterol biosynthesis I
Linked pathways: zymosterol -> zymosterol biosynthesis
Expected taxonomic range: Fungi

Reaction steps:
1. S-adenosyl-L-methionine + zymosterol => H+ + S-adenosyl-L-homocysteine + fecosterol (EC 2.1.1.41; RXN3O-178)
   enzyme: SAM:C-24 sterol methyltransferase [Saccharomyces cerevisiae], encoded by ERG6 (YML008C)
2. fecosterol <=> episterol (EC 5.3.3.5; RXN3O-203)
   enzyme: C-8 sterol isomerase [Saccharomyces cerevisiae], encoded by ERG2 (YMR202W)
3. episterol + oxygen + 2 ferrocytochrome b5 + 2 H+ => ergosta-5,7,24(28)-trien-3β-ol + 2 H2O + 2 ferricytochrome b5 (EC 1.14.19.20; RXN3O-218)
   enzyme: episterol C-5 desaturase [Chlamydomonas reinhardtii], encoded by ERG3 (A8JFB0)
   enzyme: C-5 sterol desaturase [Saccharomyces cerevisiae], encoded by ERG3 (YLR056W)
   enzyme: epi-sterol-desaturase, gene not recorded (protein Δ7-sterol-C5-desaturase)
   enzyme: C-5 sterol desaturase [Arabidopsis thaliana], encoded by DWF7
4. ergosta-5,7,24(28)-trien-3β-ol + oxygen + a reduced [NADPH-hemoprotein reductase] => ergosta-5,7,22,24(28)-tetraen-3β-ol + 2 H2O + an oxidized [NADPH-hemoprotein reductase] (EC 1.14.19.41; RXN3O-227)
   enzyme: C-22 sterol desaturase [Saccharomyces cerevisiae], encoded by ERG5 (YMR015C); inhibited by carbon monoxide
5. ergosta-5,7,22,24(28)-tetraen-3β-ol + NADPH + H+ => ergosterol + NADP+ (EC 1.3.1.71; 1.3.1.71-RXN)
   enzyme: C-24 sterol reductase [Saccharomyces cerevisiae], encoded by ERG4 (YGL012W); located in endoplasmic reticulum lumen

Genes (6): ERG6, ERG2, ERG3, DWF7, ERG5, ERG4
